Organism: Homo sapiens
Category: Metabolic

Summary
Metabolites of Mitapivat are predicted with biotransformer.

Proteins
Cytochrome P450 3A4 (CYP3A4, P08684)

Compounds and other labels in the diagram
Liver

References
PMID 35536252

Pathway: Mitapivat Predicted Metabolism Pathway new (PW176095)